Reaction: L-aspartyl-[ankyrin-repeat domain protein] + 2-oxoglutarate + O2 = (3S)-3-hydroxy-L-aspartyl-[ankyrin-repeat domain protein] + CO2 + succinate
Not balanced or not checked.
Compounds:
- L-aspartyl-[ankyrin-repeat domain protein] (MNXM1090763; rheaG:13843)
- 2-oxoglutarate (MNXM1368744; chebi:16810), C5H4O5, charge -2, SMILES O=C([O-])CCC(=O)C(=O)[O-]
- O2 (MNXM735438; chebi:15379), O2, charge 0, SMILES O=O
- (3S)-3-hydroxy-L-aspartyl-[ankyrin-repeat domain protein] (MNXM1090764; rheaG:13844)
- CO2 (MNXM13; chebi:16526), CO2, charge 0, SMILES O=C=O
- succinate (MNXM25; chebi:30031), C4H4O4, charge -2, SMILES O=C([O-])CCC(=O)[O-]

The same reaction in each source database:
- Rhea: L-aspartyl-[ankyrin-repeat domain protein] + 2-oxoglutarate + O2 = (3S)-3-hydroxy-L-aspartyl-[ankyrin-repeat domain protein] + succinate + CO2

Names: ankyrin-repeat-histidine dioxagenase
EC numbers: 1.14.11.n4 (ankyrin-repeat-histidine dioxagenase)
Source identifiers: Rhea 54280
MetaNetX MNXR170252
